The Amphiphilic bis-Catechol Anion Transporter (AC-AT) Family (TC 1.D.50)
============================================================

Transporter Classification Database family. Class 1: Channels/Pores; subclass 1.D: Non-Ribosomally Synthesized Channels.

Amphiphilic bis-catechols function as transmembrane anion transporters with activity dependent on the catechol's substitutions and amphiphilicity (Berezin and Davis 2009). A liposomal assay that allows one to readily measure anion transport selectivity revealed that anion transport selectivity for this amphiphilic bis-catechol follows a Hofmeister sequence wherein anions that are easier to dehydrate are made more permeable to the membrane by the catechol.